Pathway figure: Up- and down-regulated DEGs in the adenosine 3’,5’-cyclic monophosphate (cAMP) signaling pathway (map04024) between female control versus female DXM treated (FcVSFt)
Paper: Exposure to dexamethasone modifies transcriptomic responses of free-living stages of Strongyloides stercoralis. Rutchanee Rodpai, et al. PLoS One. 2021;16(6):e0253701. PMC8238218, F4
Automatic matches of the figure's words to Homo sapiens gene names (unchecked): VIP, GIP, NPY, SON, RRAD, BRAF, SOX9, AMH, SELL

Caption: Red boxes indicate upregulated genes in DXM-treated female worms. Green boxes indicate downregulated genes in DXM-treated female worms. (KEGG database network diagram; KEGG website; https://www.genome.jp/dbget-bin/www_bget?map04024).
